A lipid-related gene of Mus musculus (LIPID MAPS Proteome Database).

Function: Multifunctional protein found in plasma, ascitic fluid, cerebrospinal fluid, and urine and on the surface of many cell types. In plasma, it carries the vitamin D sterols and prevents polymerization of actin by binding its monomers. DBP associates with membrane-bound immunoglobulin on the surface of B-lymphocytes and with IgG Fc receptor on the membranes of T-lymphocytes.
Similarity: Belongs to the ALB/AFP/VDB family. {ECO:0000255 PROSITE-ProRule:PRU00769}.
Similarity: Contains 3 albumin domains. {ECO:0000255 PROSITE- ProRule:PRU00769}.
Subcellular Location: Secreted.
Reactome pathways: Metabolism; Metabolism of lipids and lipoproteins; Metabolism of steroid hormones and vitamin D; Vitamin D (calciferol) metabolism
GO function: actin binding (ISS); calcidiol binding (IEA); vitamin transporter activity (IEA)
GO process: vitamin D metabolic process (IDA)
GO component: blood microparticle (IEA); extracellular vesicular exosome (IEA)
Domains: ALB/AFP/VDB; Serum albumin, N-terminal; Serum albumin, conserved site; Serum albumin-like; Vitamin D binding protein, domain III; Vitamin D-binding protein

This is Gc, group specific component (Mus musculus).